MNXR197110: RXN-8277.c

Reaction: myo-inositol + galactopinitol A = alpha-D-galactosyl-(1->3)-1D-myo-inositol + 5D-5-O-methyl-chiro-inositol
Mass and charge balanced.
Compounds:
- myo-inositol (MNXM1105941; chebi:17268), C6H12O6, charge 0, SMILES O[C@H]1[C@H](O)[C@@H](O)[C@H](O)[C@@H](O)[C@H]1O
- galactopinitol A (MNXM17987; chebi:139380), C13H24O11, charge 0, SMILES CO[C@H]1[C@H](O)[C@@H](O[C@H]2O[C@H](CO)[C@H](O)[C@H](O)[C@H]2O)[C@@H](O)[C@H](O)[C@@H]1O
- alpha-D-galactosyl-(1->3)-1D-myo-inositol (MNXM1371206; chebi:17505), C12H22O11, charge 0, SMILES OC[C@H]1O[C@H](O[C@@H]2[C@@H](O)[C@H](O)[C@@H](O)[C@H](O)[C@@H]2O)[C@H](O)[C@@H](O)[C@H]1O
- 5D-5-O-methyl-chiro-inositol (MNXM733659; chebi:28548), C7H14O6, charge 0, SMILES CO[C@H]1[C@H](O)[C@@H](O)[C@@H](O)[C@H](O)[C@@H]1O
EC numbers: 2.4.1.-

The same reaction in each source database:
- ModelSEED rxn24744 (RXN-8277.c): Galactinol + D-Pinitol = L-Inositol + O-alpha-D-galactopyranosyl-(1->2)-4-O-methyl-chiro-inositol
